MRPS21: innate immunity interactions
Curated in InnateDB. Organism: Homo sapiens.

- MRPS21 interacts with RNF2 (physical association). coimmunoprecipitation, epithelial cell, prostate gland, PMID 24457600; affinity chromatography technology, PMID 24457600